Sigmulon: sigma70 sigmulon (part 1 of 7)
Species: Escherichia coli K-12 MG1655
Database: RegulonDB 14.5

Promoters:
- spyp (first gene spy, ATP-independent periplasmic chaperone); -35 box ATTAAT; -10 box TAAAGT; strong evidence; PMID 14529615, 16861804, 9068658
- recCp (first gene recC, exodeoxyribonuclease V subunit RecC); -35 box CAGACA; -10 box CAGCAT; strong evidence; PMID 3520484
- infAp2 (first gene infA, translation initiation factor IF-1); -35 box TTTACT; -10 box TATCTT; strong evidence; PMID 14529615, 16405963, 1909328
- infAp1 (first gene infA, translation initiation factor IF-1); -35 box TTTTCG; -10 box TATAAT; strong evidence; PMID 14529615, 16405963, 1909328
- qseBp1 (first gene qseB, DNA-binding transcriptional activator QseB); -35 box CTGTAC; -10 box TACTGG; weak evidence; PMID 14529615, 16194231
- flgAp (first gene flgA, flagellar basal body P-ring formation protein FlgA); -35 box TTGATG; -10 box TACAAT; weak evidence; PMID 14529615, 15941987
- flgBp (first gene flgB, flagellar basal-body rod protein FlgB); -35 box ATAACG; -10 box TAAGCT; weak evidence; PMID 14529615, 15941987
- flhBp (first gene flhB, flagellar biosynthesis protein FlhB); weak evidence; PMID 7961507
- fliEp1 (first gene fliE, flagellar protein FliE); -35 box TTTGTC; -10 box TAGGCT; weak evidence; PMID 14529615, 15941987, 27186988
- fliFp1 (first gene fliF, flagellar basal-body MS-ring and collar protein); -35 box ATAGAA; -10 box AATAAT; weak evidence; PMID 14529615, 15941987, 32076637
- gltIp1 (first gene gltI, glutamate/aspartate ABC transporter periplasmic binding protein); -35 box AGAAAA; -10 box AATGAA; weak evidence; PMID 14529615, 15941987
- bssSp (first gene bssS, regulator of biofilm formation); -10 box TGGTATACT; weak evidence; PMID 19838305, 21398637
- bluRp (first gene bluR, DNA-binding transcriptional repressor BluR); -35 box TTTATA; -10 box TATATT; weak evidence; PMID 19838305, 22783906
- pykFp1 (first gene pykF, pyruvate kinase 1); -10 box CCAGAAAG; weak evidence; PMID 19838295, 19838305, 32916947
- pykFp2 (first gene pykF, pyruvate kinase 1); -10 box CTATCCTT; weak evidence; PMID 19838295, 19838305
- pykAp1 (first gene pykA, pyruvate kinase 2); -10 box TCACTGTC; weak evidence; PMID 19838295, 19838305
- pykAp2 (first gene pykA, pyruvate kinase 2); -10 box TTTTGATA; weak evidence; PMID 19838295, 19838305
- metGp1 (first gene metG, methionine—tRNA ligase); -35 box TTACTT; -10 box TACTAT; confirmed evidence; PMID 19838305, 2259334
- preTp (first gene preT, dihydropyrimidine dehydrogenase (NAD+) subunit PreT); weak evidence; PMID 19838305, 18482579
- glkp1 (first gene glk, glucokinase); -10 box AAAGAATT; weak evidence; PMID 19838295, 19838305
- tpiAp2 (first gene tpiA, triose-phosphate isomerase); -10 box CTATACTG; weak evidence; PMID 19838295, 19838305
- rpsFp (first gene rpsF, 30S ribosomal subunit protein S6); -10 box TACTAT; weak evidence; PMID 19838305, 21398637
- gptp (first gene gpt, xanthine-guanine phsophoribosyltransferase); -35 box ATACTG; -10 box TATAAT; weak evidence; PMID 14529615, 6397401, 3550697
- frsAp (first gene frsA, fermentation-respiration switch protein); -35 box TTGTTC; -10 box TACAAT; weak evidence; PMID 14529615, 6397401, 3550697
- dksAp2 (first gene dksA, RNA polymerase-binding transcription factor DksA); -35 box TTGCTA; -10 box TATTTA; strong evidence; PMID 14529615, 21488981, 21496125, 2180916
- panBp (first gene panB, 3-methyl-2-oxobutanoate hydroxymethyltransferase); -35 box TTGCCC; -10 box TAAAAT; weak evidence; PMID 14529615, 8096212, 3550697
- nemRp (first gene nemR, DNA-binding transcriptional repressor NemR); -35 box TTGCTT; -10 box TACACT; strong evidence; PMID 14529615, 18567656
- decRp (first gene decR, DNA-binding transcriptional activator DecR); -35 box TTGTCG; -10 box TAAAAT; weak evidence; PMID 14529615, 3550697
- yliMp (first gene yliM, protein YliM); -35 box TTGAAA; -10 box TAAAAT; strong evidence; PMID 14529615, 7836315
- cyaRp (first gene cyaR, small regulatory RNA CyaR); -35 box ATCACA; -10 box TATCAT; confirmed evidence; PMID 14529615, 18619465, 18978044, 21398637
- ssrSp1 (first gene ssrS, 6S RNA); -35 box ATGACA; -10 box TAGAGT; confirmed evidence; PMID 14529615, 15550566, 21398637, 31992590, 23864284
- ssrSp2 (first gene ssrS, 6S RNA); -35 box TTGCAA; -10 box TAGAGT; strong evidence; PMID 14529615, 15550566, 2579060, 23864284
- nadEp (first gene nadE, NH3-dependent NAD+ synthetase); -35 box TTCCGT; -10 box TAGATA; strong evidence; PMID 14529615, 3025172
- lsrRp (first gene lsrR, DNA-binding transcriptional repressor LsrR); -35 box CTGAAC; -10 box TATGTT; weak evidence; PMID 14529615, 16321939
- pstBp3 (first gene pstB, phosphate ABC transporter ATP binding subunit); -35 box TTTTTG; -10 box AACACT; weak evidence; PMID 14529615, 2993631, 3550697
- yebGp (first gene yebG, DNA damage-inducible protein YebG); -35 box TTCTCA; -10 box TATAAA; weak evidence; PMID 14529615, 9368369, 3550697
- dinIp (first gene dinI, DNA damage-inducible protein I); -10 box TATAAA; strong evidence; PMID 21398637, 8682790
- chop (first gene cho, excinuclease Cho); -35 box TTTTAA; -10 box TACACT; weak evidence; PMID 14529615
- murRp (first gene murR, DNA-binding transcriptional dual regulator MurR); -35 box ATTTCA; -10 box GAGCCT; strong evidence; PMID 14529615, 18723630
- murQp1 (first gene murQ, N-acetylmuramic acid 6-phosphate etherase); -35 box TTTAAG; -10 box TATGAT; strong evidence; PMID 14529615, 18723630
- murQp2 (first gene murQ, N-acetylmuramic acid 6-phosphate etherase); -35 box CTGTCA; -10 box CATACA; strong evidence; PMID 14529615, 18723630
- sibAp (first gene sibA, small RNA SibA); -35 box TTGACA; -10 box TAATTT; strong evidence; PMID 14529615, 18710431
- sibDp (first gene sibD, small RNA SibD); -35 box TTGACG; -10 box TAAAGT; strong evidence; PMID 14529615, 18710431
- sibEp (first gene sibE, small RNA SibE); -35 box TTGACG; -10 box TAGAGT; strong evidence; PMID 14529615, 18710431
- sibBp (first gene sibB, small RNA SibB); -35 box TTGACA; -10 box TACTTT; strong evidence; PMID 14529615, 18710431
- ycdTp (first gene dgcT, probable diguanylate cyclase DgcT); -35 box TTGACA; -10 box TATTAA; strong evidence; PMID 14529615, 18713317
- folEp (first gene folE, GTP cyclohydrolase 1); -35 box TTGCAA; -10 box TATTCA; weak evidence; PMID 14529615
- yefMp (first gene yefM, YefM antitoxin of the YoeB-YefM toxin-antitoxin pair and DNA binding transcriptional repressor); -35 box GTTAAT; -10 box TACAAT; strong evidence; PMID 14529615, 17170003
- uvrBp1 (first gene uvrB, UvrABC excision nuclease subunit B); -35 box TTGGCA; -10 box TAAAAT; strong evidence; PMID 14529615, 6280873
- yegRp (first gene yegR, uncharacterized protein YegR); -35 box TTCAAT; -10 box TATTAT; weak evidence; PMID 14529615, 19352034
- yojIp (first gene yojI, ABC transporter family protein / microcin J25 efflux protein); -35 box TTGCTG; -10 box TAAACT; weak evidence; PMID 14529615, 19074390, 3550697
- gmkp (first gene gmk, guanylate kinase); -35 box CTACGT; -10 box TATAAT; weak evidence; PMID 14529615, 8390989
- rpoZp (first gene rpoZ, RNA polymerase subunit ω); -35 box TTGGCA; -10 box TATCAT; weak evidence; PMID 14529615, 8390989
- yifLp (first gene lptM, LptD oxidative maturation-associated lipoprotein); -35 box TTGCTT; -10 box GATGAT; strong evidence; PMID 14529615, 3057443
- gadEp3 (first gene gadE, DNA-binding transcriptional activator GadE); -35 box ATGGCT; -10 box TAATGT; strong evidence; PMID 14529615, 19220752, 24600026
- dinJp (first gene dinJ, antitoxin/DNA-binding transcriptional repressor DinJ); -35 box CTGAAC; -10 box TAAAAT; weak evidence; PMID 14529615
- fadRp1 (first gene fadR, DNA-binding transcriptional dual regulator FadR); -35 box CTGCTA; -10 box TATGAT; weak evidence; PMID 14529615, 2843809
- yjeVp (first gene yjeV, uncharacterized protein YjeV); -35 box TTGCTG; -10 box CAAACT; strong evidence; PMID 14529615, 8830270
- pldAp (first gene pldA, outer membrane phospholipase A); -35 box CTAACG; -10 box TAAAAT; weak evidence; PMID 14529615, 19383799, 3550697
- pepAp1 (first gene pepA, aminopeptidase A/I); -35 box TTGTTT; -10 box TATTCT; strong evidence; PMID 14529615, 7616564
- pepAp2 (first gene pepA, aminopeptidase A/I); -35 box TTGAGT; -10 box TAAGAT; strong evidence; PMID 14529615, 7616564
- pepAp3 (first gene pepA, aminopeptidase A/I); -35 box GTCGAA; -10 box TATACT; strong evidence; PMID 14529615, 7616564
- ppdDp (first gene ppdD, prepilin-type N-terminal cleavage/methylation domain-containing protein PpdD); -35 box TTTATC; -10 box TAATCT; weak evidence; PMID 14529615, 17068078
- gadEp4 (first gene gadE, DNA-binding transcriptional activator GadE); -35 box AGGAGA; -10 box TACATT; strong evidence; PMID 14529615, 19352034
- ydeJp (first gene ydeJ, PF02464 family protein YdeJ); -35 box TTGAAA; -10 box AATAAT; weak evidence; PMID 14529615
- ybdNp (first gene ybdN, putative PAPS reductase/DUF3440 domain-containing protein YbdN); -35 box TTGATA; -10 box TACTAT; weak evidence; PMID 14529615
- waaYp (first gene waaY, lipopolysaccharide core heptose (II) kinase); -35 box TGGGCA; -10 box TATAAA; strong evidence; PMID 14529615, 19376854
- dinBp (first gene dinB, DNA polymerase IV); -35 box TTCTCA; -10 box TATACT; weak evidence; PMID 14529615
- hicAp1 (first gene hicA, mRNA interferase toxin HicA); -35 box CTGCCG; -10 box TATTTT; strong evidence; PMID 14529615, 19060138
- rndp (first gene rnd, RNase D); -35 box TTACGT; -10 box GACAAT; strong evidence; PMID 14529615, 2681190
- ahpCp2 (first gene ahpC, alkyl hydroperoxide reductase, AhpC component); -35 box TTGCCC; -10 box AATCCA; strong evidence; PMID 11443092, 14529615
- yrbNp1 (first gene yrbN, uncharacterized protein YrbN); -35 box TTGTTG; -10 box AATTAT; strong evidence; PMID 14529615, 2045359
- mqsRp1 (first gene mqsR, mRNA interferase toxin MqsR); -35 box TTCTTA; -10 box AAGAAT; strong evidence; PMID 14529615, 19690171, 31848281
- yjjZp (first gene yjjZ, DUF1435 domain-containing protein YjjZ); -35 box TTGCAA; -10 box TATGAT; strong evidence; PMID 11101675, 22751503
- galRp (first gene galR, DNA-binding transcriptional dual regulator GalR); -35 box TTGAAC; -10 box AACACT; weak evidence; PMID 14529615, 8416900
- mepHp (first gene mepH, peptidoglycan endopeptidase/peptidoglycan L,D-carboxypeptidase MepH); -35 box GTATTT; -10 box TATTAA; weak evidence; PMID 14529615
- bdcAp (first gene bdcA, c-di-GMP-binding biofilm dispersal mediator protein); -35 box TTAAAA; -10 box CATAAT; weak evidence; PMID 14529615
- tynAp (first gene tynA, copper-containing amine oxidase); -35 box ATCCCC; -10 box GATAAT; weak evidence; PMID 14529615, 24013633
- rfep (first gene wecA, UDP-N-acetylglucosamine—undecaprenyl-phosphate N-acetylglucosaminephosphotransferase); -35 box TTAGGA; -10 box CATGTT; weak evidence; PMID 14529615
- yeaEp (first gene yeaE, methylglyoxal reductase YeaE); -35 box TTTCTA; -10 box AATTCT; weak evidence; PMID 14529615
- grxD (first gene grxD, glutaredoxin 4); -35 box ATAGCA; -10 box TATTTT; weak evidence; PMID 14529615
- iraDp1 (first gene ytiC, protein YtiC); -35 box TTGATG; -10 box TATATT; strong evidence; PMID 14529615, 19820090, 35445706
- azuCp (first gene azuR, small regulatory RNA AzuR); -35 box TTGATT; -10 box TATTAT; strong evidence; PMID 14529615, 19734316
- ykgRp (first gene ykgR, uncharacterized membrane protein YkgR); -35 box TTGGTT; -10 box TATATA; weak evidence; PMID 14529615, 19734316
- yobFp1 (first gene yobF, DUF2527 domain-containing protein YobF); -35 box CTGGAA; -10 box TATGTT; weak evidence; PMID 14529615, 19734316
- rraBp1 (first gene rraB, ribonuclease E inhibitor protein B); -35 box TTAAAA; -10 box TATTCA; strong evidence; PMID 14529615, 19717586
- glmYp2 (first gene glmY, small regulatory RNA GlmY); -35 box TTTTCT; -10 box CATAAT; strong evidence; PMID 14529615, 19843219
- mqsRp2 (first gene mqsR, mRNA interferase toxin MqsR); -35 box TTGCTG; -10 box TATAAC; strong evidence; PMID 14529615, 19943910, 20233923, 31848281
- greAp1 (first gene greA, transcription elongation factor GreA); -35 box ATGACC; -10 box TAAAAT; weak evidence; PMID 14529615, 20008510
- ftnAp (first gene ftnA, ferritin iron storage protein); -35 box TTGCAA; -10 box TATAGT; weak evidence; PMID 14529615, 2017145
- dsrAp (first gene dsrA, small regulatory RNA DsrA); -35 box TTGTCA; -10 box TAAGGT; strong evidence; PMID 14529615, 7534408
- fnrSp (first gene fnrS, small regulatory RNA FnrS); -35 box ATAAAC; -10 box TATCTC; strong evidence; PMID 14529615, 20075074
- mgrRp (first gene mgrR, small regulatory RNA MgrR); -35 box TTAACA; -10 box TACTGT; strong evidence; PMID 14529615, 19889087
- mgtSp (first gene mgtS, small protein MgtS); -35 box TTCAGC; -10 box TAATAT; strong evidence; PMID 14529615, 19889087
- eptBp (first gene eptB, phosphoethanolamine transferase EptB); -35 box CTTTTT; -10 box TACTTA; strong evidence; PMID 14529615, 19889087, 23659637, 31992590
- oxySp (first gene oxyS, small regulatory RNA OxyS); -35 box TTATCC; -10 box GATAAT; weak evidence; PMID 14529615, 8087856
- ttdAp (first gene ttdA, L(+)-tartrate dehydratase subunit α); -35 box ATAAAA; -10 box TAGTTT; weak evidence; PMID 14529615
- rnlAp2 (first gene rnlA, CP4-57 prophage; RNase LS, toxin of the RnlAB toxin-antitoxin system); -35 box ATCAAT; -10 box TATTGT; weak evidence; PMID 14529615, 20421606
- rnlBp2 (first gene rnlB, CP4-57 prophage; antitoxin RnlB); -35 box ATTAAC; -10 box TATACT; weak evidence; PMID 14529615, 20421606
- ycgZp (first gene ycgZ, putative two-component system connector protein YcgZ); -35 box TACACA; -10 box TTTGCTATTGT; strong evidence; PMID 18158297, 22783906
- casAp (first gene casA, type I-E CRISPR system Cascade subunit CasA); -35 box TTGCAG; -10 box TATTGT; weak evidence; PMID 14529615, 20132443
- pfkAp1 (first gene pfkA, 6-phosphofructokinase 1); -10 box AAGACTTCCGGC; weak evidence; PMID 19838295
- pgkp3 (first gene pgk, phosphoglycerate kinase); weak evidence; PMID 19838295
- gpmAp2 (first gene gpmA, 2,3-bisphosphoglycerate-dependent phosphoglycerate mutase); -10 box CTATGGTT; weak evidence; PMID 19838295
- enop4 (first gene eno, enolase); -10 box CTGGAGTT; weak evidence; PMID 19838295
- enop7 (first gene eno, enolase); -10 box ATCGAAGT; weak evidence; PMID 19838295
- yehFp (first gene yehF, PF05406 family protein YehF); strong evidence; PMID 14529615, 24335284
- mraZp (first gene mraZ, DNA-binding transcriptional repressor MraZ); -35 box TTTCCT; -10 box CAGTGG; weak evidence; PMID 14529615, 9294438, 9614967
- sohBp1 (first gene sohB, S49 peptidase family protein); -35 box ATAACA; -10 box TAACAT; weak evidence; PMID 14529615, 8647276
- sohBp2 (first gene sohB, S49 peptidase family protein); -35 box CTGCGA; -10 box TAAACT; weak evidence; PMID 14529615, 8647276
- mplp1 (first gene mpl, UDP-N-acetylmuramate—L-alanyl-γ-D-glutamyl-meso-2,6-diaminoheptanedioate ligase); -35 box GTGAAT; -10 box TATCCT; weak evidence; PMID 14529615, 8647276
- mplp2 (first gene mpl, UDP-N-acetylmuramate—L-alanyl-γ-D-glutamyl-meso-2,6-diaminoheptanedioate ligase); -35 box TTCTCA; -10 box TAAAAT; weak evidence; PMID 14529615, 8647276
- menAp2 (first gene menA, 1,4-dihydroxy-2-naphthoate octaprenyltransferase); -35 box ATGAAG; -10 box TATAAT; weak evidence; PMID 14529615, 9573170
- astCp1 (first gene astC, succinylornithine transaminase); -35 box CTACAT; -10 box TATTAT; weak evidence; PMID 14529615, 9696780
- pyrHp (first gene pyrH, UMP kinase); -35 box TTGTGG; -10 box TACAAT; weak evidence; PMID 9677289
- nrdHp (first gene nrdH, glutaredoxin-like protein NrdH); -35 box TTGAAT; -10 box TAGTAT; strong evidence; PMID 8820648, 16892065
- cpxPp (first gene cpxP, periplasmic protein CpxP); -35 box CTGACG; -10 box TAAACT; confirmed evidence; PMID 10542180, 14529615, 16861804, 19838305
- srkAp (first gene srkA, stress response kinase A); -35 box CGCCAC; -10 box TATCCT; strong evidence; PMID 14529615, 16861804, 7881552
- dsbAp (first gene dsbA, thiol:disulfide oxidoreductase DsbA); -35 box TTTATA; -10 box TACAAG; strong evidence; PMID 14529615, 7881552
- ptsGp2 (first gene ptsG, glucose-specific PTS enzyme IIBC component); -10 box TAAAGT; strong evidence; PMID 9767573, 24146601, 20668389
- grcAp1 (first gene grcA, stress-induced alternate pyruvate formate-lyase subunit); -10 box TATATA; confirmed evidence; PMID 9767578
- rrsAp1 (first gene rrsA, 16S ribosomal RNA); -35 box TTGTCA; -10 box TATAAT; weak evidence; PMID 14529615, 8423142, 16006239, 16238633
- rrsCp1 (first gene rrsC, 16S ribosomal RNA); -35 box TTGTCA; -10 box TATAAT; weak evidence; PMID 14529615, 8423142, 16006239
- rrsCp2 (first gene rrsC, 16S ribosomal RNA); -35 box TTGACT; -10 box TATTAT; weak evidence; PMID 14529615
- rrsEp1 (first gene rrsE, 16S ribosomal RNA); -35 box TTGCGG; -10 box TATAAT; weak evidence; PMID 14529615, 8423142, 16006239
- rrsGp1 (first gene rrsG, 16S ribosomal RNA); -35 box TTGTCA; -10 box TATAAT; weak evidence; PMID 14529615, 8423142, 16006239
- rrsGp2 (first gene rrsG, 16S ribosomal RNA); -35 box TTGACT; -10 box TATTAT; weak evidence; PMID 14529615
- rrsHp1 (first gene rrsH, 16S ribosomal RNA); -10 box TATAAT; strong evidence; PMID 21398637, 8423142, 16006239
- rrsHp2 (first gene rrsH, 16S ribosomal RNA); -10 box TAATAT; strong evidence; PMID 21398637
- rrsDp1 (first gene rrsD, 16S ribosomal RNA); -35 box TTGTGC; -10 box TATAAT; strong evidence; PMID 14529615, 7500958, 7688719, 8423142
- rrsDp2 (first gene rrsD, 16S ribosomal RNA); -35 box TTGACT; -10 box TAATAT; strong evidence; PMID 14529615, 7500958, 7688719, 16006239
- efpp (first gene efp, protein chain elongation factor EF-P); -35 box CTAACA; -10 box TATATT; weak evidence; PMID 14529615, 1956781
- chpSp1 (first gene chpS, ChpS antitoxin of the ChpB-ChpS toxin-antitoxin system); -35 box CTGGCA; -10 box TAAAAC; strong evidence; PMID 14529615, 3525538, 9812362
- chpSp2 (first gene chpS, ChpS antitoxin of the ChpB-ChpS toxin-antitoxin system); -35 box GTTTCC; -10 box TATACT; strong evidence; PMID 14529615, 3525538, 9812362
- ftsAp1 (first gene ftsA, cell division protein FtsA); -35 box TTGAAT; -10 box TGGAAT; strong evidence; PMID 10564486
- gorp (first gene gor, glutathione reductase (NADPH)); -35 box ATCGCC; -10 box CATGAT; weak evidence; PMID 14529615, 8593953
- dctAp (first gene dctA, C4 dicarboxylate/orotate:H+ symporter); -35 box TTTCTG; -10 box TATTTT; weak evidence; PMID 10482502, 14529615
- nanAp (first gene nanA, N-acetylneuraminate lyase); -35 box ATGGGG; -10 box TATAAC; weak evidence; PMID 12897000, 14529615, 32916947, 3909108
- asrp (first gene asr, periplasmic chaperone Asr); -35 box CTCACG; -10 box TATAGT; strong evidence; PMID 10094685, 14529615, 15313253
- pthp (first gene pth, peptidyl-tRNA hydrolase); -35 box TTGTCA; -10 box TAAACT; strong evidence; PMID 12427937, 14529615
- ychFp (first gene ychF, redox-responsive ATPase YchF); -35 box CTGCGG; -10 box TATAAT; strong evidence; PMID 12427937, 14529615
- metKp (first gene metK, methionine adenosyltransferase); -35 box TTGACC; -10 box GATGTT; strong evidence; PMID 11952912, 14529615, 26258987
- pspFp1 (first gene pspF, DNA-binding transcriptional dual regulator PspF); -35 box TTGAAG; -10 box CAGGAT; weak evidence; PMID 14529615, 8606168
- pspFp2 (first gene pspF, DNA-binding transcriptional dual regulator PspF); -35 box ATGCCA; -10 box TACACT; strong evidence; PMID 14529615, 8606168
- pspFp3 (first gene pspF, DNA-binding transcriptional dual regulator PspF); -35 box TTGTCC; -10 box GATTGT; strong evidence; PMID 14529615, 8606168
- cysGp1 (first gene cysG, siroheme synthase); -35 box TTCATG; -10 box TATGCT; confirmed evidence; PMID 14529615, 2200673, 7506529
- cusCp (first gene cusC, copper/silver export system outer membrane channel); -35 box GTCACC; -10 box TAAAGT; strong evidence; PMID 11283292, 14529615, 15773991
- cusRp (first gene cusR, DNA-binding transcriptional activator CusR); -35 box TTGCCA; -10 box TAGAAT; strong evidence; PMID 11283292, 14529615, 15773991
- inaAp (first gene inaA, putative lipopolysaccharide kinase InaA); -35 box TTAAGA; -10 box TATAGT; weak evidence; PMID 10564485, 14529615
- iscRp (first gene iscR, DNA-binding transcriptional dual regulator IscR); -35 box TTGACC; -10 box CAGACT; strong evidence; PMID 11443091, 11742080, 14529615
- xseBp (first gene xseB, exodeoxyribonuclease VII subunit XseB); -35 box TTGCTA; -10 box TACCAT; weak evidence; PMID 14529615, 2089044
- dcuDp1 (first gene dcuD, putative transporter DcuD); -35 box TTTAAT; -10 box TACAAT; weak evidence; PMID 14529615
- gabDp1 (first gene gabD, succinate-semialdehyde dehydrogenase (NADP+) GabD); -35 box TTGGTG; -10 box TACAAA; weak evidence; PMID 12446648, 14529615
- psiEp (first gene psiE, putative phosphate starvation-inducible protein PsiE); -35 box ATAGAT; -10 box TATACA; strong evidence; PMID 10986267, 14529615
- hptp (first gene hpt, hypoxanthine phosphoribosyltransferase); -35 box TTCCGC; -10 box TATACT; strong evidence; PMID 11810262, 14529615
- gcdp1 (first gene gcd, quinoprotein glucose dehydrogenase); -35 box ATGACG; -10 box TATAAT; strong evidence; PMID 14529615, 8419307
- mfdp1 (first gene mfd, transcription-repair coupling factor); -35 box TTGCTA; -10 box GATAAT; strong evidence; PMID 12658334, 14529615, 16140472, 16892065
- mfdp2 (first gene mfd, transcription-repair coupling factor); -35 box TTGCTT; -10 box TATGTT; weak evidence; PMID 12658334, 14529615, 16892065
- ybjCp (first gene ybjC, DUF1418 domain-containing protein YbjC); -35 box TTAAAC; -10 box TAGACT; strong evidence; PMID 11741843, 14529615
- rimKp (first gene rimK, ribosomal protein S6 modification protein); -35 box ATCATT; -10 box TATTCT; weak evidence; PMID 14529615, 2570347
- metNp (first gene metN, L-methionine/D-methionine ABC transporter ATP binding subunit); -35 box TTGATT; -10 box TAACAT; weak evidence; PMID 14529615, 12169620
- serAp2 (first gene serA, phosphoglycerate dehydrogenase); -35 box TTGCTC; -10 box CAGCAT; strong evidence; PMID 11985712, 14529615
- pcnBp3 (first gene pcnB, poly(A) polymerase I); -35 box TTCTCA; -10 box TATGAT; strong evidence; PMID 12068810, 14529615, 16330100, 20700605
- mhpAp (first gene mhpA, 3-(3-hydroxyphenyl)propanoate hydroxylase); -35 box TTGATT; -10 box TATACT; strong evidence; PMID 12748194, 14529615
- mhpRp2 (first gene mhpR, DNA-binding transcriptional activator MhpR); -35 box TTATTT; -10 box AATGAT; strong evidence; PMID 12748194, 14529615
- mgtAp2 (first gene mgtL, leader peptide MgtL); -35 box TTGTCC; -10 box AATTAT; strong evidence; PMID 12123454, 14529615
- treRp2 (first gene treR, DNA-binding transcriptional repressor TreR); -35 box TTGCTG; -10 box TAGGCT; strong evidence; PMID 14529615, 9148912, 16892065
- treRp3 (first gene treR, DNA-binding transcriptional repressor TreR); strong evidence; PMID 9148912, 16892065
- treRp4 (first gene treR, DNA-binding transcriptional repressor TreR); -35 box ATAATA; -10 box TATAAT; strong evidence; PMID 12123454, 14529615, 16892065
- fiup (first gene fiu, ferric catecholate outer membrane transporter Fiu); -35 box GTGATA; -10 box TAATGC; weak evidence; PMID 14529615, 10411720
- exbBp (first gene exbB, Ton complex subunit ExbB); -35 box ATCAAT; -10 box TATTAT; weak evidence; PMID 14529615, 2670903
- sufAp (first gene sufA, iron-sulfur cluster insertion protein SufA); -35 box TTGAAC; -10 box TAACAT; strong evidence; PMID 11443091, 12089140, 14529615, 15009899
- narUp1 (first gene narU, nitrate/nitrite transporter NarU); -35 box ATCAGC; -10 box AATTCT; weak evidence; PMID 14529615, 10564515
- flup (first gene isrC, CP4-44 prophage; small RNA IsrC); -35 box TTGTCC; -10 box TAGAAT; strong evidence; PMID 11972787, 14529615, 32548953, 11988528
- amiAp (first gene amiA, N-acetylmuramoyl-L-alanine amidase A); -35 box CTGACG; -10 box CATAAT; strong evidence; PMID 14529615, 8300522
- hemFp1 (first gene hemF, coproporphyrinogen III oxidase); -35 box TTATTT; -10 box CAGAAA; strong evidence; PMID 14529615, 8300522
- trxCp (first gene trxC, thioredoxin 2); -35 box TTGTCT; -10 box TAATAT; weak evidence; PMID 10644706, 14529615
- chiAp (first gene chiA, endochitinase); -35 box TTGAAG; -10 box AATAAT; strong evidence; PMID 10760150, 14529615
- cydAp3 (first gene cydA, cytochrome bd-I subunit 1); -35 box ATCAAA; -10 box TAATTT; strong evidence; PMID 10998176, 14529615
- cydAp4 (first gene cydA, cytochrome bd-I subunit 1); -35 box TTGGCT; -10 box TATAAA; strong evidence; PMID 10998176, 14529615
- cydAp5 (first gene cydA, cytochrome bd-I subunit 1); -35 box TTTTTG; -10 box TATGAT; strong evidence; PMID 10998176, 14529615
- fldBp (first gene fldB, flavodoxin 2); -35 box TTGTGC; -10 box TACACT; strong evidence; PMID 10714981, 14529615
- infCp2 (first gene infC, translation initiation factor IF-3); -35 box TTGAGA; -10 box TAAAAT; strong evidence; PMID 14529615, 2050639, 2438418, 2838394, 3536858, 6353409
- rrsBp2 (first gene rrsB, 16S ribosomal RNA); -35 box TTGACT; -10 box TATTAT; strong evidence; PMID 12486037, 14529615, 15165240, 32916947, 7500958, 16675089
- gpmAp (first gene gpmA, 2,3-bisphosphoglycerate-dependent phosphoglycerate mutase); -35 box ATTGCTGTT; -10 box ATATAATG; strong evidence; PMID 11101675, 19838295
- yqhDp (first gene yqhD, NADPH-dependent aldehyde reductase YqhD); -35 box TTGAGA; -10 box CACAAT; strong evidence; PMID 14529615, 20543070
- yihIp (first gene yihI, Der GTPase-activating protein YihI); -35 box TTTTCT; -10 box TAGATT; strong evidence; PMID 14529615, 20434458
- fhuFp2 (first gene fhuF, ferric-siderophore reductase FhuF); -35 box TTGATA; -10 box TATGAT; weak evidence; PMID 11101675, 14529615
- rcsDp (first gene rcsD, RcsD phosphotransferase); -35 box CTGGAA; -10 box TATACT; strong evidence; PMID 14529615, 20435136
- rcsBp1 (first gene rcsB, DNA-binding transcriptional activator RcsB); -35 box ATGAAA; -10 box TATGAT; strong evidence; PMID 14529615, 20435136
- rcsBp2 (first gene rcsB, DNA-binding transcriptional activator RcsB); -35 box GTACCG; -10 box TATACT; strong evidence; PMID 14529615, 20435136
- yciEp (first gene yciE, DUF892 domain-containing protein YciE); -35 box TTGCCA; -10 box GACGCT; weak evidence; PMID 14529615, 3058546
- yciCp (first gene yciC, putative inner membrane protein); -35 box CTGCCA; -10 box TACAAT; weak evidence; PMID 14529615, 3058546
- rplUp (first gene rplU, 50S ribosomal subunit protein L21); -35 box TTGTCA; -10 box TAATAT; strong evidence; PMID 14529615, 27137500
- mlrAp (first gene mlrA, DNA-binding transcriptional activator MlrA); -35 box CTACCT; -10 box TAAAGT; strong evidence; PMID 14529615, 22323519, 11489123
- glgBp (first gene glgB, 1,4-α-glucan branching enzyme); -35 box TTACCG; -10 box TATTCT; strong evidence; PMID 14529615, 21029047
- glgAp (first gene glgA, glycogen synthase); -35 box ATCGCA; -10 box TACAAT; strong evidence; PMID 14529615, 21029047
- yqjHp (first gene nfeF, NADPH-dependent Fe(3+)-chelate reductase); -35 box TTGCAT; -10 box TATCAT; weak evidence; PMID 14529615, 21097627
- pstCp (first gene pstC, phosphate ABC transporter membrane subunit PstC); -35 box CTGGAT; -10 box TAGTGT; strong evidence; PMID 14529615, 20963440
- pstBp1 (first gene pstB, phosphate ABC transporter ATP binding subunit); -35 box TTCTGG; -10 box AAGAAT; strong evidence; PMID 14529615, 20963440
- phoUp (first gene phoU, negative regulator of the pho regulon); -35 box CGGCGT; -10 box GATTGA; strong evidence; PMID 14529615, 20963440
- uxaBp (first gene uxaB, tagaturonate reductase); -35 box GTTCGG; -10 box TAACCT; strong evidence; PMID 14529615, 3525742
- intSp (first gene intS, CPS-53 (KpLE1) prophage; prophage CPS-53 integrase); -35 box TTGACA; -10 box TAAAAA; strong evidence; PMID 14529615, 20949106
- iraMp2 (first gene iraM, anti-adaptor protein IraM); -35 box TTGAGA; -10 box TATTTT; strong evidence; PMID 14529615, 21193607
- adep (first gene adeD, adenine deaminase); -35 box TTGCAC; -10 box AATAAT; strong evidence; PMID 12077137, 14529615
- tufAp2 (first gene tufA, translation elongation factor Tu 1); -35 box GTGACT; -10 box TATGCT; strong evidence; PMID 14529615, 2207161, 6322136
- mhpRp1 (first gene mhpR, DNA-binding transcriptional activator MhpR); -35 box GTACAG; -10 box TAAAAA; strong evidence; PMID 14529615, 20966094
- kdsCp2 (first gene kdsC, 3-deoxy-D-manno-octulosonate 8-phosphate phosphatase KdsC); -35 box ATGACT; -10 box TATGAT; weak evidence; PMID 14529615, 21402154
- kdsCp3 (first gene kdsC, 3-deoxy-D-manno-octulosonate 8-phosphate phosphatase KdsC); -35 box CGCAGA; -10 box TAAAGT; weak evidence; PMID 14529615, 21402154
- lptAp2 (first gene lptA, lipopolysaccharide transport system protein LptA); -35 box ATGTTA; -10 box CACGTT; strong evidence; PMID 14529615, 21402154
- yjbEp2 (first gene yjbE, uncharacterized protein YjbE); -35 box TTGTGT; -10 box AATGTT; strong evidence; PMID 14529615, 21396442
- grxBp (first gene grxB, reduced glutaredoxin 2); -35 box TTGCTT; -10 box GATACT; weak evidence; PMID 14529615
- arrSp (first gene arrS, small regulatory RNA ArrS); -35 box ATCTCT; -10 box TAAAAT; weak evidence; PMID 14529615, 21501346
- yfgGp (first gene yfgG, Ni/Co stress response protein YfgG); -35 box TTGACC; -10 box CTTAAT; confirmed evidence; PMID 14529615, 21460078, 22751503, 26131907
- sixAp (first gene sixA, phosphohistidine phosphatase SixA); -35 box CTGCAA; -10 box AAAGCT; strong evidence; PMID 12900013, 14529615, 16336047, 16892065
- sfsAp (first gene sfsA, sugar fermentation stimulation protein A); -35 box TGGACG; -10 box TAAAAC; weak evidence; PMID 14529615, 2013578
- acsp1 (first gene acs, acetyl-CoA synthetase (AMP-forming)); -35 box TTGTCT; -10 box TAAAAT; weak evidence; PMID 10629211, 11929525, 14529615, 8997713
- acsp2 (first gene acs, acetyl-CoA synthetase (AMP-forming)); -35 box TTTAACGCT; -10 box ATATTATT; strong evidence; PMID 10629211, 12923087, 19838295, 8997713
- recNp (first gene recN, DNA repair protein RecN); -35 box TTTACT; -10 box TATACT; weak evidence; PMID 14529615, 3037486
- rapAp1 (first gene rapA, RNA polymerase-binding ATPase and RNAP recycling factor); -35 box ATGCGT; -10 box TACCAT; strong evidence; PMID 11567013, 14529615, 2014171
- entSp1 (first gene entS, enterobactin exporter EntS); -35 box TTATCG; -10 box TAGCAT; strong evidence; PMID 11222606, 14529615
- entSp2 (first gene entS, enterobactin exporter EntS); -35 box TTATCG; -10 box TATGTT; strong evidence; PMID 11222606, 14529615
- fepDp2 (first gene fepD, ferric enterobactin ABC transporter membrane subunit FebD); -35 box ATCGAT; -10 box TATCAT; strong evidence; PMID 11222606, 14529615
- opgGp2 (first gene opgG, osmoregulated periplasmic glucans biosynthesis protein G); -35 box TGAACG; -10 box AATGGC; strong evidence; PMID 11274153, 14529615, 16336047, 16892065
- rfaDp1 (first gene rfaD, ADP-L-glycero-D-mannoheptose 6-epimerase); -35 box CTGAAG; -10 box TATGAT; strong evidence; PMID 14529615, 1861974, 2198271
- moeAp (first gene moeA, molybdopterin molybdotransferase); -35 box ATACAG; -10 box CATAAT; weak evidence; PMID 11357510, 14529615
- fadDp (first gene fadD, long-chain-fatty-acid—CoA ligase); -35 box TTATCA; -10 box TATTAT; strong evidence; PMID 14529615, 1460045, 22751503
- yaaXp4; -35 box TTGCGT; -10 box TAAAAT; weak evidence; PMID 14529615
- yaaAp5; -35 box TTGCCA; -10 box TAAACT; weak evidence; PMID 14529615
- yaaJp4; -35 box TTATCA; -10 box TATACT; weak evidence; PMID 14529615
- yaaIp2; -35 box TTCGCG; -10 box TAAAAT; weak evidence; PMID 14529615
- yaaIp3; -35 box TTGACA; -10 box TAAAGA; weak evidence; PMID 14529615
- yaaIp4; -35 box CTGAAT; -10 box TAAACT; weak evidence; PMID 14529615
- insLp5; -35 box TTGAAG; -10 box TAAAGT; weak evidence; PMID 14529615
- hokCp4; -35 box TTACCA; -10 box TATGCT; weak evidence; PMID 14529615
- djlAp3; -35 box TTGAAT; -10 box CAAATT; weak evidence; PMID 14529615
- thiQp2; -35 box TTGCAT; -10 box GATTTT; weak evidence; PMID 14529615
- yacHp5; -35 box TTGACG; -10 box TACAAA; weak evidence; PMID 14529615
- yadDp3; -35 box TTGATA; -10 box TAAACA; weak evidence; PMID 14529615
- panCp4; -35 box TTGGTA; -10 box TAAATT; weak evidence; PMID 14529615
- htrEp5; -35 box ATGCCA; -10 box TATAAT; weak evidence; PMID 14529615
- yadNp7; -35 box TTTACT; -10 box TAAATT; weak evidence; PMID 14529615
- yadNp8; -35 box TTTAAT; -10 box TAAAGT; weak evidence; PMID 14529615
- clcAp10; -35 box TTGAAA; -10 box GATTTT; weak evidence; PMID 14529615
- yadSp5; -35 box TTACAG; -10 box TAAAAT; weak evidence; PMID 14529615
- yadSp6; -35 box TTGAAC; -10 box TATCCT; weak evidence; PMID 14529615
- frrp3; -35 box TTACCC; -10 box TATACT; weak evidence; PMID 14529615
- dxrp3; -35 box TTGAAA; -10 box GACGAT; weak evidence; PMID 14529615
- cdsAp2; -35 box TTGCCT; -10 box TACAGA; weak evidence; PMID 14529615
- cdsAp3; -35 box TTGGCA; -10 box TACTTT; weak evidence; PMID 14529615
- yaeRp3; -35 box TTGCCA; -10 box TAACGT; weak evidence; PMID 14529615
- yaeQp6; -35 box ATGCAA; -10 box TAAACT; weak evidence; PMID 14529615
- mltDp3; -35 box TTGCAT; -10 box TAGGTT; weak evidence; PMID 14529615
- mltDp4; -35 box TTGTCA; -10 box TATGAT; weak evidence; PMID 14529615
- gloBp5; -35 box TTGCCA; -10 box TACATT; weak evidence; PMID 14529615
- yafSp2; -35 box TTGTCA; -10 box TAAGAT; weak evidence; PMID 14529615
- yafTp4; -35 box TTTATA; -10 box TATATT; weak evidence; PMID 14529615
- yafTp5; -35 box TTTCAA; -10 box TATTAT; weak evidence; PMID 14529615
- yafTp6; -35 box TTGTTA; -10 box TATAAT; weak evidence; PMID 14529615
- ivyp4; -35 box TTGGAA; -10 box TATCGT; weak evidence; PMID 14529615
- yafKp6; -35 box TTTACA; -10 box TACGAT; weak evidence; PMID 14529615
